bucindolol
Homo sapiens, Comparative Toxicogenomics Database, MeSH C024307

Bucindolol results in decreased activity of protein:
- KCNH2 (PMID 28551711)

Interactions in context:
- ADRB1 gene polymorphism affects the susceptibility to bucindolol (PMID 16844790)

Effects on cell and tissue processes:
- bucindolol results in decreased regulation of blood pressure, in Cardiovascular System (PMID 2868744, 2890669)
- bucindolol results in decreased regulation of heart rate, in Heart (PMID 2890669)
- bucindolol results in increased vasodilation, in Forearm, Blood Vessels (PMID 2890669)
